OptFlux repository model iTO977: Reactions with no subsystem
Organism: Saccharomyces cerevisiae S288C
3 reactions and 6 genes.

reaction | equation | compartment | EC | gene rule | PMID
PGA3: cytochrome b5 | NADH_C21H29N7O14P2 + 2 ferricytochrome b5 => NAD(+)_C21H27N7O14P2 + 2 ferrocytochrome b5 | cytoplasm | - | PGA3 | -
GRX3: glutathione oxidoreductase | oxidized glutathione_C20H32N6O12S2 + NADPH_C21H30N7O17P3 => NADP(+)_C21H28N7O17P3 + 2 Reduced glutathione_C10H17N3O6S | cytoplasm | - | ((GRX1 or GRX3) or GRX4) or GRX5 | -
GRE3: Aldose | D-xylose_C5H10O5 => Xylitol_C5H12O5 | cytoplasm | - | GRE3 | -